# Ni-sirohydrochlorin:L-glutamine amido-ligase (ADP-forming)
KEGG reaction R11627

Equation
Nickel-sirohydrochlorin + 2 ATP + 2 L-Glutamine + 2 H2O <=> Nickel-sirohydrochlorin a,c-diamide + 2 ADP + 2 L-Glutamate + 2 Orthophosphate

Compounds
- H2O (C00001, H2O)
- ATP (C00002, C10H16N5O13P3)
- ADP (C00008, C10H15N5O10P2)
- Orthophosphate (C00009, H3PO4)
- L-Glutamate (C00025, C5H9NO4)
- L-Glutamine (C00064, C5H10N2O3)
- Nickel-sirohydrochlorin (C21510, C42H44N4NiO16)
- Nickel-sirohydrochlorin a,c-diamide (C21511, C42H46N6NiO14)

Substrate-product pairs
- Nickel-sirohydrochlorin / Nickel-sirohydrochlorin a,c-diamide (RC01301)

Pathways
- Porphyrin metabolism (map00860)
- Metabolic pathways (map01100)
- Biosynthesis of secondary metabolites (map01110)
- Microbial metabolism in diverse environments (map01120)
- Biosynthesis of cofactors (map01240)

Modules
- Coenzyme F430 biosynthesis, sirohydrochlorin => coenzyme F430 (M00836)

Enzymes
- Ni-sirohydrochlorin a,c-diamide synthase (EC 6.3.5.12)

Orthologs
- Ni-sirohydrochlorin a,c-diamide synthase (cfbB, K22012)

Comment
- Ni-sirohydrochlorin a,c-diamide synthetase

Cross-references
- RHEA: 52899
